Curated chemical-gene interactions, Comparative Toxicogenomics Database
Organism: Mus musculus

Interactions in context:
- [the compound results in increased abundance of Microplastics] which results in increased expression of CEACAM20 protein (PMID 40042913)
- [the compound results in increased abundance of Microplastics] which results in decreased expression of CLDN4 mRNA (PMID 40042913)
- [the compound results in increased abundance of Microplastics] which results in increased expression of CRP protein (PMID 40042913)
- [the compound results in increased abundance of Microplastics] which results in increased expression of IL10 protein (PMID 40042913)
- [the compound results in increased abundance of Microplastics] which results in increased expression of IL1B protein (PMID 40042913)
- [the compound results in increased abundance of Microplastics] which results in increased expression of MYLK protein (PMID 40042913)
- [the compound results in increased abundance of Microplastics] which results in decreased expression of OCLN mRNA (PMID 40042913)
- [the compound results in increased abundance of Microplastics] which results in decreased expression of TJP1 mRNA (PMID 40042913)
- [the compound results in increased abundance of Microplastics] which results in increased expression of TNF protein (PMID 40042913)

Effects on cell and tissue processes:
- [the compound results in increased abundance of Microplastics] which results in increased lipid oxidation, in Ileum (PMID 40042913)
- [[the compound results in increased abundance of Microplastics] which results in increased lipid oxidation] which results in increased abundance of Malondialdehyde, in Ileum (PMID 40042913)
- [the compound results in increased abundance of Microplastics] which affects lipopolysaccharide metabolic process, in Serum (PMID 40042913)
- [[the compound results in increased abundance of Microplastics] which affects lipopolysaccharide metabolic process] which results in increased abundance of Lipopolysaccharides, in Serum (PMID 40042913)
- [the compound results in increased abundance of Microplastics] which affects positive regulation of mucus secretion, in Colon (PMID 40042913)

Compound: Polypropylenes (MeSH D011126)
